CLEC7A: pathway-derived functional interactions
Reactome functional interaction network. Organism: Homo sapiens.

CLEC7A acts on [catalysis] PLCG2.
CLEC7A is acted on by [catalysis] SRC.
CLEC7A is functionally linked, without direction, to [same complex, shared input] SYK.